Casp12 (MGI:MGI:1312922)
GO-CAM causal activity model. Organism: Mus musculus.

Annotated activities:
- Casp12 acts causally upstream of or within endoplasmic reticulum unfolded protein response [PMID 10882126]
- Casp12 acts causally upstream of or within proteolysis [PMID 12819136]
- Casp12 acts causally upstream of or within intrinsic apoptotic signaling pathway in response to endoplasmic reticulum stress (occurs in fibroblast) [PMID 12847083]
- Casp12 acts causally upstream of or within apoptotic process (occurs in fibroblast) [PMID 12847083]
- Casp12 has peptidase activity [PMID 12819136]
- Casp12 has protein binding; input Pdcd6 [PMID 14561754]
- Casp12 has protein binding; input Vcp [PMID 14561754]
Other statements:
- Casp12 (located in endoplasmic reticulum) [PMID 14561754]